ELAVL1: innate immunity interactions
Curated in InnateDB. Organism: Homo sapiens.

BMI1 physically associates with ELAVL1 (physical association). coimmunoprecipitation, epithelial cell, prostate gland, PMID 24457600
EEB physically associates with ELAVL1 (physical association). anti bait coimmunoprecipitation, epithelial cell, prostate gland, PMID 24457600
ELAVL1 physically associates with CSF2 mRNA (physical association; CSF2 DNA). anti bait coimmunoprecipitation, T cell, peripheral blood mononuclear cell, PMID 17082615
ELAVL1 physically associates with GATA3 3'UTR (physical association). pull down, T cell, T-lymphocyte cell line, PMID 21613615
ELAVL1 physically associates with PIN1 (physical association). anti bait coimmunoprecipitation, eosinophilic myeloblast, peripheral blood, PMID 18188456
ELAVL1 physically associates with SOCS3 mRNA (physical association; SOCS3 RNA). chromatin immunoprecipitation assay, epithelial cell, colorectal adenocarcinoma cell line, PMID 23686487
ELAVL1 physically associates with TGFB1 mRNA (physical association). anti bait coimmunoprecipitation, eosinophilic myeloblast, peripheral blood, PMID 18188456
GCLC mRNA physically associates with ELAVL1 (physical association). coimmunoprecipitation, epithelial cell, cervical cancer cell line, PMID 19322201
HNRNPD and ELAVL1 physically associate with PIN1 (physical association). coimmunoprecipitation, T cell, peripheral blood mononuclear cell, PMID 17082615
HNRNPD physically associates with ELAVL1 (physical association). anti bait coimmunoprecipitation, eosinophilic myeloblast, peripheral blood, PMID 18188456
MIR570 post-transcriptionally down-regulates ELAVL1 by targeting the 3'UTR (transcriptional regulation; MIR570 RNA). enzymatic study, epithelial cell of lung, lung adenocarcinoma cell line, PMID 25143867
RNF2 (RING1B) physically associates with ELAVL1 (physical association). anti bait coimmunoprecipitation, epithelial cell, prostate gland, PMID 24457600